KNSTRN (chromosome 15 open reading frame 23)
Signalling relations curated in SPIKE. Organism: Homo sapiens.

Interacts with: MPHOSPH6 (Y2H) [PMID 17145710]; PALS2 (Y2H) [PMID 15231747]